Organism: Synechococcus elongatus (strain ATCC 33912 / PCC 7942 / FACHB-805) (Anacystis nidulans R2)

Member: 7-cyano-7-deazaguanine synthase, gene queC (Synpcc7942_1333), UniProt Q31NK6, EC 6.3.4.20
  7-carboxy-7-carbaguanine + NH4(+) + 2 ATP => 7-cyano-7-carbaguanine + 2 AMP + 2 diphosphate + 2 H(+) [RHEA:27982]
  7-carboxy-7-carbaguanine + ATP + H(+) => 7-carboxyadenylyl-7-carbaguanine + diphosphate [RHEA:85175]
  7-carboxyadenylyl-7-carbaguanine + NH4(+) => 7-amido-7-carbaguanine + AMP + 2 H(+) [RHEA:85179]
  7-amido-7-carbaguanine + ATP => 7-iminomethyladenylyl-7-carbaguanine + diphosphate [RHEA:85183]
  7-iminomethyladenylyl-7-carbaguanine => 7-cyano-7-carbaguanine + AMP + H(+) [RHEA:85187]
  Cofactors: Zn(2+)
  Evidence for the pathway: by sequence model

Pathway: 7-cyano-7-deazaguanine biosynthesis (purine metabolism) in Synechococcus elongatus (strain ATCC 33912 / PCC 7942 / FACHB-805) (Anacystis nidulans R2).
